VPS37A: pathway-derived functional interactions
Reactome functional interaction network. Organism: Homo sapiens.

- VPS37A acts on [activation, catalysis, same complex, shared input] RPS27A, UBA52, UBB, UBC.
- VPS37A acts on [activation] ARL13B, CETN1, CFTR, HBB, HDAC6, HSPA8, IFT88, PARK7, PCNT, PLIN2, PLIN3, PPIA, RNASE1.
- VPS37A is functionally linked, without direction, to [same complex, same reaction, shared input] CHMP2A, CHMP2B, CHMP3, CHMP4A, CHMP4B, CHMP4C, CHMP6, CHMP7, VPS4A.
- VPS37A is functionally linked, without direction, to [same complex, same reaction] CHMP1A.
- VPS37A is functionally linked, without direction, to [same complex, shared input] CHMP5, NEDD4L, PDCD6IP, SNF8, VPS25, VPS36, VPS4B, VTA1.
- VPS37A is functionally linked, without direction, to [same complex] MVB12A, MVB12B, TSG101, UBAP1, VPS28.
- VPS37A is functionally linked, without direction, to [shared input] HGS, STAM, STAM2.